STEAP1 (Homo sapiens): relations recorded in Comparative Toxicogenomics Database
Pathway Commons computed the links between genes from records about chemicals. Many just mean that two genes share a chemical or a treatment in the cited papers.

STEAP1 has its expression controlled by NOG [PMID 27188386]; TGFB1 [PMID 30165855].
STEAP1 is affected by 17beta-estradiol [PMID 16474171, 30165855]; 17beta-hydroxy-17-methylestra-4,9,11-trien-3-one [PMID 17010196]; 2,3,7,8-tetrachlorodibenzodioxine [PMID 21570461, 22298810, 28213091]; Dasatinib [PMID 20579391]; Gold [PMID 25523186]; N(alpha)-methyl-L-tryptophan [PMID 31054353]; Nicotine [PMID 23825647]; S-(1,2-dichlorovinyl)-L-cysteine [PMID 35811015]; aflatoxin B1 [PMID 20106945]; all-trans-retinoic acid [PMID 23724009, 33167477]; antimycin A [PMID 33512557]; benzo[a]pyrene [PMID 27901495]; benzo[a]pyrene diol epoxide I [PMID 20382639]; bisphenol A [PMID 16474171, 25181051]; caffeine [PMID 35688186]; carbamazepine [PMID 25979313]; cisplatin [PMID 21791302]; cobalt dichloride [PMID 19376846]; copper(II) sulfate [PMID 19549813]; crocidolite asbestos [PMID 28056339]; cyclosporin A [PMID 20106945, 33631201]; dicrotophos [PMID 28302478]; dioxygen [PMID 26516004]; dorsomorphin [PMID 27188386]; doxorubicin [PMID 29803840].
STEAP1 is affected by entinostat [PMID 26272509, 27188386]; ethyl methanesulfonate [PMID 23649840]; genistein [PMID 16474171]; gold molecular entity [PMID 34973136]; lipopolysaccharide [PMID 35811015]; mercury dibromide [PMID 26272509, 27188386]; methyl methanesulfonate [PMID 23649840]; methylarsonous acid [PMID 23487506]; nickel atom [PMID 24768652, 25583101]; ozone [PMID 23033980]; p-chloromercuribenzoic acid [PMID 26272509, 27188386]; panobinostat [PMID 21791302, 27188386]; paracetamol [PMID 21420995, 33387578]; phenylmercury acetate [PMID 26272509, 27188386]; picoxystrobin [PMID 33512557]; polychlorobiphenyl [PMID 16474171]; quercetin [PMID 21632981]; silicon dioxide [PMID 25895662]; sodium arsenite [PMID 20371982, 37682722]; sulforaphane [PMID 31838189]; temozolomide [PMID 31758290]; trichostatin A [PMID 24935251, 26272509, 27188386]; tris(2-butoxyethyl) phosphate [PMID 29024780]; tungsten molecular entity [PMID 28666766]; valproic acid [PMID 19101580, 23179753, 24383497, 24935251, 25192806, 25979313 and 3 more].
STEAP1 is affected by vorinostat [PMID 26272509, 27188386]; zoledronic acid [PMID 24714768].